Pathway: protoporphyrin-IX biosynthesis
Organism: Pseudomonas entomophila (strain DSM 28517 / CCUG 61470 / CECT 7985 / L48)

Class: Porphyrin-containing compound metabolism

Sub-pathway: 5-aminolevulinate from L-glutamyl-tRNA(Glu)
Step 1 of 2: Glutamyl-tRNA reductase, gene hemA (PSEEN0875), UniProt Q1IEX2, EC 1.2.1.70
  (S)-4-amino-5-oxopentanoate + tRNA(Glu) + NADP(+) = L-glutamyl-tRNA(Glu) + NADPH + H(+) [RHEA:12344]
  Function: Catalyzes the NADPH-dependent reduction of glutamyl-tRNA(Glu) to glutamate 1-semialdehyde (GSA).
  Evidence for the pathway: by sequence model
Step 2 of 2: Glutamate-1-semialdehyde 2,1-aminomutase, gene hemL (PSEEN4804), UniProt Q1I4H5, EC 5.4.3.8
  (S)-4-amino-5-oxopentanoate = 5-aminolevulinate [RHEA:14265]
  Cofactors: pyridoxal 5'-phosphate
  Location: Cytoplasm
  Evidence for the pathway: by sequence model

Sub-pathway: coproporphyrinogen-III from 5-aminolevulinate
Step 2 of 4: Porphobilinogen deaminase, gene hemC (PSEEN5353), UniProt Q1I316, EC 2.5.1.61
  4 porphobilinogen + H2O = hydroxymethylbilane + 4 NH4(+) [RHEA:13185]
  Cofactors: dipyrromethane
  Evidence for the pathway: by sequence model
Step 4 of 4: Uroporphyrinogen decarboxylase, gene hemE (PSEEN0339), UniProt Q1IGA3, EC 4.1.1.37
  uroporphyrinogen III + 4 H(+) = coproporphyrinogen III + 4 CO2 [RHEA:19865]
  Location: Cytoplasm
  Function: Catalyzes the decarboxylation of four acetate groups of uroporphyrinogen-III to yield coproporphyrinogen-III.
  Evidence for the pathway: by sequence model

Sub-pathway: protoporphyrinogen-IX from coproporphyrinogen-III (O2 route)
Step 1 of 1: Oxygen-dependent coproporphyrinogen-III oxidase, gene hemF (PSEEN0030), UniProt Q1I2G6, EC 1.3.3.3
  coproporphyrinogen III + O2 + 2 H(+) = protoporphyrinogen IX + 2 CO2 + 2 H2O [RHEA:18257]
  Cofactors: a divalent metal cation
  Location: Cytoplasm
  Evidence for the pathway: by sequence model
